Reaction: (S)-propane-1,2-diol (MNXM1255) + NADP(+) (MNXM5) = hydroxyacetone (MNXM1744) + H(+) (MNXM1) + NADPH (MNXM738702)
Mass and charge balanced.

The same reaction in each source database:
- BiGG: (S)-Propane-1,2-diol + Nicotinamide adenine dinucleotide phosphate = Acetol cytosol + H+ + Nicotinamide adenine dinucleotide phosphate - reduced
- MetaCyc: (S)-propane-1,2-diol + NADP+ <= hydroxyacetone + NADPH + H+
- VMH: h + Nicotinamide adenine dinucleotide phosphate - reduced + hydroxyacetone => Nicotinamide adenine dinucleotide phosphate + (S)-propane-1,2-diol

Names: Aldose reductase (acetol); aldose reductase
EC numbers: 1.1.1.21 (aldose reductase)
Source identifiers: BiGG ALR3, MetaCyc RXN-22516, VMH ALR3
MetaNetX MNXR95789
